skeletal muscle hypertrophy is regulated via akt-mtor pathway

Organism: Homo sapiens
Source: BioCarta (as imported by the Pathway Interaction Database) igf1mtorpathway

Outcomes:
- muscle development: activated by: RPS6 {active}
- muscle development: activated by: 48S/S6
- muscle development: activated by: EIF-2 {active}

Steps (the source gives no order; links and order are inferred where one step's product is used by another):

(1) Complex assembly
IGF-1R (IGF1R) + IGF-1 (IGF1) [extracellular region] => IGF-1/IGF-1R
Where:
  IGF-1/IGF-1R = complex of IGF-1R (IGF1R), IGF-1 (IGF1)
Leads to: step 2

(2)
PI3K => PI3K {active}
Catalyst: IGF-1/IGF-1R
Where:
  PI3K = complex of PI3K regulatory subunit polypeptide 1 (PIK3R1), phosphatidylinositol-4,5-bisphosphate 3-kinase (PIK3CA)
  PI3K {active} = complex of PI3K regulatory subunit polypeptide 1 (PIK3R1), phosphatidylinositol-4,5-bisphosphate 3-kinase (PIK3CA)
Leads to: step 3

(3)
PIP2 => PIP3
Catalyst: PI3K {active}
Leads to: step 4, step 5

(4)
PIP3 => PIP2
Catalyst: phosphatidylinositol-3,4,5-trisphosphate 3-phosphohydrolase (PTEN) {active}
Leads to: step 3

(5)
PDK-1 (PDPK1) + PDK2 => PDK-1 (PDPK1) {active} + PDK2 {active}
Catalyst: PIP3
Leads to: step 6, step 8

(6)
AKT (AKT1) => AKT (AKT1) {active}
Catalyst: PDK-1 (PDPK1) {active}
Leads to: step 7, step 9, step 20

(7)
AKT (AKT1) {active} => AKT (AKT1)
Catalyst: SHIP-2 (INPPL1) {active}
Leads to: step 6, step 8

(8)
AKT (AKT1) => AKT (AKT1) {active}
Catalyst: PDK2 {active}
Leads to: step 7, step 9, step 20

(9)
FRAP (MTOR) => FRAP (MTOR) {active}
Catalyst: AKT (AKT1) {active}
Leads to: step 11, step 17, step 10, step 19

(10)
FRAP (MTOR) {active} => FRAP (MTOR)
Catalyst: Rapamycin
Leads to: step 9

(11) Complex assembly
EIF-4E/EIF4EBP => EIF-4E (EIF4E) + EIF-4EBP (EIF4EBP1) {inactive}
Catalyst: FRAP (MTOR) {active}
Where:
  EIF-4E/EIF4EBP = complex of EIF-4EBP (EIF4EBP1), EIF-4E (EIF4E)
Leads to: step 13, step 12, step 14

(12)
EIF-4EBP (EIF4EBP1) {inactive} => EIF-4EBP (EIF4EBP1)
Catalyst: PP2A (PPP2R5D)
Leads to: step 13

(13) Complex assembly
EIF-4EBP (EIF4EBP1) + EIF-4E (EIF4E) => EIF-4E/EIF4EBP
Leads to: step 11

(14) Complex assembly
EIF-4A (EIF4A1) + EIF-4E (EIF4E) + EIF-4G (EIF4G1) => EIF-4F
Catalyst: Mnk1 (MKNK1) {active}
Where:
  EIF-4F = complex of EIF-4G (EIF4G1), EIF-4A (EIF4A1), EIF-4E (EIF4E)
Leads to: step 15

(15) Complex assembly
EIF-4F + PABP (PABPC1) => PABP/EIF-4F
Where:
  PABP/EIF-4F = complex of EIF-4G (EIF4G1), EIF-4A (EIF4A1), EIF-4E (EIF4E), PABP (PABPC1)
Leads to: step 16

(16) Complex assembly
43S Ribosome + PABP/EIF-4F => 48S/S6
Where:
  43S Ribosome = complex of 40s Ribosome subunit, Met-tRNA
  48S/S6 = complex of EIF-4G (EIF4G1), S6 (PSMC4), 40s Ribosome subunit, EIF-4A (EIF4A1), EIF-4E (EIF4E), Met-tRNA, PABP (PABPC1)
Leads to: muscle development

(17)
p70S6K (RPS6KB1) => p70S6K (RPS6KB1) {active}
Catalyst: FRAP (MTOR) {active}
Leads to: step 18

(18)
RPS6 => RPS6 {active}
Catalyst: p70S6K (RPS6KB1) {active}
Leads to: muscle development

(19)
PP2A (PPP2R5D) => PP2A (PPP2R5D) {inactive}
Catalyst: FRAP (MTOR) {active}

(20)
GSK3-beta (GSK3B) {active} => GSK3-beta (GSK3B)
Catalyst: AKT (AKT1) {active}

(21)
EIF-2 + gtp => EIF-2 {active} + guanosine diphosphate
Catalyst: EIF-2B (EIF2B5)
Where:
  EIF-2 = complex of EIF2-gamma (EIF2S3), EIF-2-beta (EIF2S2), EIF-2-alpha (EIF2S1)
  EIF-2 {active} = complex of EIF2-gamma (EIF2S3), EIF-2-beta (EIF2S2), EIF-2-alpha (EIF2S1)
Leads to: muscle development

(22)
EIF-2B (EIF2B5) => EIF-2B (EIF2B5) {inactive}
Catalyst: GSK3-beta (GSK3B) {active}

Members (25): AKT1, EIF2B5, EIF2S1, EIF2S2, EIF2S3, EIF4A1, EIF4E, EIF4EBP1, EIF4G1, GSK3B, IGF1, IGF1R, INPPL1, MKNK1, MTOR, PABPC1, PDK2, PDPK1, PIK3CA, PIK3R1, PPP2R5D, PSMC4, PTEN, RPS6, RPS6KB1